Ligand: S36077
Type: peptide

Targets:
- MCH1 receptor [Mchr1] (agonist, full agonist; pKi 6.6-7.2; rat; PMID 11561073)
- MCH1 receptor [MCHR1] (agonist, full agonist; pKi 6.7-7.4; human; PMID 11375253)